A KEGG ortholog group

## Functional classification
* KEGG Orthology (KO) > Not Included in Pathway or Brite > Unclassified: metabolism > Secondary metabolism

This ortholog is pseurotin biosynthesis epoxidase/methyltransferase.
KEGG ortholog K22743
Symbol: PSOF

## Cross-references
* COG: COG2072

## References
* Tsunematsu Y et al. Elucidation of pseurotin biosynthetic pathway points to trans-acting C-methyltransferase: generation of chemical diversity. Angew Chem Int Ed Engl 53:8475-9 (2014) PMID:24939566
